Reaction: 2 a reduced flavin + (-)-vetispiradiene + 2 O2 = 2 an oxidized flavin + solavetivone + 3 H2O
Not balanced or not checked.
Compounds:
- a reduced flavin (MNXM728238; chebi:62787), C12H11N4O2*, charge 0, SMILES [*]N1C2=CC(C)=C(C)C=C2NC2=C1NC(=O)NC2=O
- (-)-vetispiradiene (MNXM730757; metacycM:CPD-4703), C15H24, charge 0, SMILES C=C(C)[C@H]1CC[C@]2(C1)C(C)=CCC[C@H]2C
- O2 (MNXM735438; chebi:15379), O2, charge 0, SMILES O=O
- an oxidized flavin (MNXM729100; chebi:60531), C12H8N4O2*, charge -1, SMILES [*]N1C2=CC(C)=C(C)C=C2N=C2C(=O)[N-]C(=O)N=C21
- solavetivone (MNXM733475; chebi:9192), C15H22O, charge 0, SMILES C=C(C)[C@@H]1CC[C@@]2(C1)C(C)=CC(=O)C[C@H]2C
- H2O (WATER; mnx:WATER), H2O, charge 0, SMILES [H]O[H]

The same reaction in each source database:
- MetaCyc: (-)-vetispiradiene + 2 a reduced [NADPH-hemoprotein reductase] + 2 dioxygen => solavetivone + 2 an oxidized [NADPH-hemoprotein reductase] + 3 H2O

Names: premnaspirodiene oxygenase
EC numbers: 1.14.14.151 (premnaspirodiene oxygenase)
Source identifiers: MetaCyc RXN-13397
MetaNetX MNXR118067
